Candidate Homo sapiens genes, from OCR of the figure and alias matching: IL1R1, TLR2, TIRAP, MYD88, IRAK1, TOLLIP, TANK, TRAF6, TBK1, TAB2, TAB1

Caption: IL-1 and TLR activation pathways. A Ligand binding to IL-1R1 leads to coupling of IL-1RAPcP1, IL-1RAPcP2, and MYD88 with receptors. MYD88 recruits IRAK-1 and the adaptor proteins Tollip, TRAF6, and IRAK-4 to the receptor complex. After IRAK-1 phosphorylation by IRAK-4, IRAK-1, and TRAF6 dissociate from the receptor complex and associate with TAB 1, TAB 2, TAB 3, and TAK1. Pellino proteins phosphorylate IRAK-1, initiating IRAK-1 and Pellino poly-ubiquitination and degradation, freeing the TRAF6/TAB 1/TAB 2/TAB 3/TAK1 complex. TAB 2 phosphorylates TAK1, which phosphorylates and activates IKKβ. B Toll-like receptors (TLRs) are critical components of the innate immune response as they are conserved pattern recognition receptors (PRRs) that detect conserved pathogen-associated microbial patterns (PAMPs) present on many antigens. There are over ten TLRs that have been identified, all of which recognize a variety of different PAMPs and lead to NF-#x003BA;B activation. TLRs and IL-1R1 have a shared Toll-IL-1R (TIR) domain that mediates interactions with downstream molecules. Due to this shared TIR domain, TLRs initiate a similar signaling cascade as IL-1 involving MYD88, IRAK-1, IRAK-4, TRAF6, TAB 2, and TAK1, but also involve other cascades that include TIRAP, TRIF, TANK, and TBK1
Paper: Genomics of the NF-κB signaling pathway: hypothesized role in ovarian cancer. Kristin L. White, et al. Cancer Causes Control. ;22(5):785-801. PMC3119514, F3
Pathway figure: IL-1 and TLR activation pathways
